RHEA:88979: (2E)-N-(nonanoyl)-2-dehydrophenylalanine + ATP = (E)-octylphenazolone + AMP + diphosphate

Left side:
- (2E)-N-(nonanoyl)-2-dehydrophenylalanine [(2E)-N-(nonanoyl)-2-dehydrophenylalanine(1-)]: CHEBI:747718; formula C18H24NO3, charge -1
- ATP [ATP(4−)]: CHEBI:30616; formula C10H12N5O13P3, charge -4; SMILES Nc1ncnc2c1ncn2[C@@H]1O[C@H](COP(=O)([O-])OP(=O)([O-])OP(=O)([O-])[O-])[C@@H](O)[C@H]1O
Right side:
- (E)-octylphenazolone: CHEBI:747681; formula C18H23NO2, charge 0
- AMP [adenosine 5'-monophosphate(2−)]: CHEBI:456215; formula C10H12N5O7P, charge -2; SMILES Nc1ncnc2c1ncn2[C@@H]1O[C@H](COP(=O)([O-])[O-])[C@@H](O)[C@H]1O
- diphosphate [diphosphate(3−)]: CHEBI:33019; formula HO7P2, charge -3; SMILES O=P([O-])([O-])OP(=O)([O-])O
Status: approved, chemically balanced.
Specific form of: a (2E)-N-acyl-2-dehydrophenylalanine + ATP = an (E)-alkylphenazolone + AMP + diphosphate (RHEA:88267)

Literature: PMID:34099916
